Possible mechanisms through which crocetin and AS101 reverse the early adaptive response of the ovary to CPM
The Natural Carotenoid Crocetin and the Synthetic Tellurium Compound AS101 Protect the Ovary against Cyclophosphamide by Modulating SIRT1 and Mitochondrial Markers. Giovanna Di Emidio, et al. Oxid Med Cell Longev. 2017;2017:8928604. PMC5705900, Figure 8

Possible mechanisms through which crocetin and AS101 reverse the early adaptive response of the ovary to CPM. Based on our results and current literature, CPM causes the activation of the PI3K/AKT/FOXO3A signalling pathway that ends with the activation of primordial follicles (“burnout” hypothesis). Increased oxidative stress, which probably arisen from reduced GSH due to ovarian PM detoxification, is evidenced by reduced SOD2 levels and upregulation of the OS sensors SIRT1 and SIRT3. Upregulation of SIRT1 may contribute to CPM-induced follicle activation; upregulation of SIRT3 along with reduction of PGC1-α and SOD2 marks the CPM-induced mitochondrial damage. By contrast, the finding that crocetin and AS101 exert fertoprotective effects, prevent SIRT1 and SIRT3 rise, and maintain pFOXO3a, PGC1-α, and SOD2 levels provides evidence for a link between the burnout hypothesis, oxidative stress, and mitochondrial damage.

Text mining of the figure suggests these Homo sapiens genes: SOD2, SIRT3, CPM
